RRP1B: innate immunity interactions
Curated in InnateDB. Organism: Homo sapiens.

RNF2 (RING1B) physically associates with RRP1B (physical association). anti bait coimmunoprecipitation, epithelial cell, prostate gland, PMID 24457600